Pentose phosphate pathway in Escherichia coli O7:K1 (strain IAI39 / ExPEC)

Class: Carbohydrate degradation

Sub-pathway: D-ribose 5-phosphate from D-ribulose 5-phosphate (non-oxidative stage)
Step 1 of 1: Ribose-5-phosphate isomerase A, gene rpiA (ECIAI39_3329), UniProt B7NHX4, EC 5.3.1.6
  aldehydo-D-ribose 5-phosphate = D-ribulose 5-phosphate [RHEA:14657]
  Function: Catalyzes the reversible conversion of ribose-5-phosphate to ribulose 5-phosphate.
  Evidence for the pathway: by sequence model

Sub-pathway: D-ribulose 5-phosphate from D-glucose 6-phosphate (oxidative stage)
Step 2 of 3: 6-phosphogluconolactonase, gene pgl (ECIAI39_0735), UniProt B7NNI9, EC 3.1.1.31
  6-phospho-D-glucono-1,5-lactone + H2O = 6-phospho-D-gluconate + H(+) [RHEA:12556]
  Evidence for the pathway: by sequence model
